JWS Online model yamada2

The SBML for this model was obtained from the BioModels database (BioModels ID: BIOMD0000000094). Biomodels notes: "NCBS Curation Comments: This model shows the control mechanism of Jak-Stat pathway, here SOCS1 (Suppressor of cytokine signaling-I) was identified as the negative regulator of Jak and STAT signal transduction pathway. This is the knockout version of Jak-Stat pathway in this model the SOCS1 has been knocked out i.e it formation is not shown. The graphs are almost similar to the graphs as shown in the paper but STAT1n graph has some ambiguities. Thanks to Dr Satoshi Yamada for clarifying some of those ambiguities and providing the values used in simulations. Biomodels Curation Comments: The model reproduces the figures 2 (B,D,F,H,J,L,N) corresponding to JAK/STAT activation in SOCS1 knock out cells. The model was successfully tested on MathSBML" JWS Online curation: This model was curated by reproducing the figures 2 (B,D,F) as described in the BioModels Notes. No additional changes were made.

| Name | Definition | |
|---|---|---|
| — | 1e-09 mole | |
| — | 1e-09 mole litre^(-1.0) second^(-1.0) | |
| — | 1.0 second^(-1.0) | |
| — | 1000000000.0 mole^(-1.0) litre second^(-1.0) | |
| — | 1e-09 mole litre^(-1.0) |
| Id | Name | Spatial dimensions | Size | |
|---|---|---|---|---|
| cytoplasm | cytoplasm | 3.0 | 1.0 | |
| nucleus | nucleus | 3.0 | 1.0 |
| Id | Name | Initial quantity | Compartment | Fixed | |
|---|---|---|---|---|---|
| IFN | IFN | 10.0 | cytoplasm (cytoplasm) | ✔ | |
| IFNR | IFNR | 0.0 | cytoplasm (cytoplasm) | ✘ | |
| IFNRJ | Interferon-Receptor-JAK complex | 0.0 | cytoplasm (cytoplasm) | ✘ | |
| IFNRJ2 | IFNRJ dimer | 0.0 | cytoplasm (cytoplasm) | ✘ | |
| IFNRJ2_star | Activated IFNRJ complex | 0.0 | cytoplasm (cytoplasm) | ✘ | |
| IFNRJ2_star_SHP2 | IFNRJ2_star_SHP2 | 0.0 | cytoplasm (cytoplasm) | ✘ | |
| IFNRJ2_star_SHP2_SOCS1 | IFNRJ2_star_SHP2_SOCS1 | 0.0 | cytoplasm (cytoplasm) | ✘ | |
| IFNRJ2_star_SHP2_SOCS1_STAT1c | IFNRJ2_star_SHP2_SOCS1_STAT1c | 0.0 | cytoplasm (cytoplasm) | ✘ | |
| IFNRJ2_star_SHP2_STAT1c | IFNRJ2_star_SHP2_STAT1c | 0.0 | cytoplasm (cytoplasm) | ✘ | |
| IFNRJ2_star_SOCS1 | IFNRJ2_star_SOCS1 | 0.0 | cytoplasm (cytoplasm) | ✘ | |
| IFNRJ2_star_SOCS1_STAT1c | IFNRJ2_star_SOCS1_STAT1c | 0.0 | cytoplasm (cytoplasm) | ✘ | |
| IFNRJ2_star_STAT1c | IFNRJ2_star_STAT1c | 0.0 | cytoplasm (cytoplasm) | ✘ | |
| IFNRJ2_star_STAT1c_star | IFNRJ2_star_STAT1c_star | 0.0 | cytoplasm (cytoplasm) | ✘ | |
| JAK | JAK | 10.0 | cytoplasm (cytoplasm) | ✘ | |
| PPN | PPN | 60.0 | nucleus (nucleus) | ✘ | |
| PPX | PPX | 50.0 | cytoplasm (cytoplasm) | ✘ | |
| R | Receptor | 10.0 | cytoplasm (cytoplasm) | ✘ | |
| RJ | Receptor JAK complex | 0.0 | cytoplasm (cytoplasm) | ✘ | |
| SHP2 | SHP2 | 100.0 | cytoplasm (cytoplasm) | ✘ | |
| SOCS1 | SOCS1 | 0.0 | cytoplasm (cytoplasm) | ✘ | |
| STAT1c | STAT1c | 1000.0 | cytoplasm (cytoplasm) | ✘ | |
| STAT1c_STAT1c_star | STAT1c_STAT1c_star | 0.0 | cytoplasm (cytoplasm) | ✘ | |
| STAT1c_star | STAT1c_star | 0.0 | cytoplasm (cytoplasm) | ✘ | |
| STAT1c_star_PPX | STAT1c_star_PPX | 0.0 | cytoplasm (cytoplasm) | ✘ | |
| STAT1c_star_STAT1c_star | STAT1c_star_STAT1c_star | 0.0 | cytoplasm (cytoplasm) | ✘ | |
| STAT1c_star_STAT1c_star_PPX | STAT1c_star_STAT1c_star_PPX | 0.0 | cytoplasm (cytoplasm) | ✘ | |
| STAT1n | STAT1n | 0.0 | nucleus (nucleus) | ✘ | |
| STAT1n_STAT1n_star | STAT1n_STAT1n_star | 0.0 | nucleus (nucleus) | ✘ | |
| STAT1n_star | STAT1n_star | 0.0 | nucleus (nucleus) | ✘ | |
| STAT1n_star_PPN | STAT1n_star_PPN | 0.0 | nucleus (nucleus) | ✘ | |
| STAT1n_star_STAT1n_star | STAT1n_star_STAT1n_star | 0.0 | nucleus (nucleus) | ✘ | |
| STAT1n_star_STAT1n_star_PPN | STAT1n_star_STAT1n_star_PPN | 0.0 | nucleus (nucleus) | ✘ | |
| mRNAc | mRNAc | 0.0 | cytoplasm (cytoplasm) | ✘ | |
| mRNAn | mRNAn | 0.0 | nucleus (nucleus) | ✘ |

| Definition |
|---|
| Id | Name | Objective coefficient | Reaction Equation and Kinetic Law | Flux bounds | |
|---|---|---|---|---|---|
| v1 | Receptor-JAK Binding | JAK + R > RJ cytoplasm * (kf * R * JAK - kb * RJ) | |||
| v10 | IFNJR2 dephosphorylation | IFNRJ2_star_SHP2 > SHP2 + IFNRJ2 cytoplasm * kf * IFNRJ2_star_SHP2 | |||
| v11 | Phosphorylated STAT1c-PPX binding | STAT1c_star + PPX > STAT1c_star_PPX cytoplasm * (kf * PPX * STAT1c_star - kb * STAT1c_star_PPX) | |||
| v12 | STAT1c dephosphorylation | STAT1c_star_PPX > STAT1c + PPX cytoplasm * kf * STAT1c_star_PPX | |||
| v13 | PPX binding | STAT1c_star_STAT1c_star + PPX > STAT1c_star_STAT1c_star_PPX cytoplasm * (kf * PPX * STAT1c_star_STAT1c_star - kb * STAT1c_star_STAT1c_star_PPX) | |||
| v14 | STAT1c dimer dephosphorylation | STAT1c_star_STAT1c_star_PPX > STAT1c_STAT1c_star + PPX cytoplasm * kf * STAT1c_star_STAT1c_star_PPX | |||
| v15 | STAT1c-phosphorylated STAT1c binding | STAT1c_star + STAT1c > STAT1c_STAT1c_star cytoplasm * (kf * STAT1c * STAT1c_star - kb * STAT1c_STAT1c_star) | |||
| v16 | STAT1c-nuclear transport | STAT1c_star_STAT1c_star > STAT1n_star_STAT1n_star cytoplasm * kf * STAT1c_star_STAT1c_star | |||
| v17 | Phosphorylated STAT1n dimerization | {2.0}STAT1n_star > STAT1n_star_STAT1n_star nucleus * (kf * STAT1n_star * STAT1n_star - kb * STAT1n_star_STAT1n_star) | |||
| v18 | PPN binding | STAT1n_star + PPN > STAT1n_star_PPN nucleus * (kf * PPN * STAT1n_star - kb * STAT1n_star_PPN) | |||
| v19 | STAT1n dephosphorylation | STAT1n_star_PPN > STAT1n + PPN nucleus * kf * STAT1n_star_PPN | |||
| v2 | Interferon-Receptor Binding | RJ + IFN > IFNRJ cytoplasm * (kf * IFN * RJ - kb * IFNRJ) | |||
| v20 | PPN binding | STAT1n_star_STAT1n_star + PPN > STAT1n_star_STAT1n_star_PPN nucleus * (kf * PPN * STAT1n_star_STAT1n_star - kb * STAT1n_star_STAT1n_star_PPN) | |||
| v21 | STAT1n dephosphorylation | STAT1n_star_STAT1n_star_PPN > STAT1n_STAT1n_star + PPN nucleus * kf * STAT1n_star_STAT1n_star_PPN | |||
| v22 | STAT1n-phosphorylated STAT1n dimerization | STAT1n_star + STAT1n > STAT1n_STAT1n_star nucleus * (kf * STAT1n * STAT1n_star - kb * STAT1n_STAT1n_star) | |||
| v23 | STAT1n transport to cytoplasm | STAT1n > STAT1c nucleus * kf * STAT1n | |||
| v25 | mRNA transport to cytoplasm | mRNAn > mRNAc nucleus * kf * mRNAn | |||
| v26 | SOCS1 synthesis | ∅ > SOCS1 cytoplasm * kf * mRNAc | |||
| v27 | mRNAc degradation | mRNAc > ∅ cytoplasm * kf * mRNAc | |||
| v28 | SOCS1 degradation | SOCS1 > ∅ cytoplasm * kf * SOCS1 | |||
| v29 | phosphorylated IFNRJ2-SOCS1 binding | IFNRJ2_star + SOCS1 > IFNRJ2_star_SOCS1 cytoplasm * (kf * SOCS1 * IFNRJ2_star - kb * IFNRJ2_star_SOCS1) | |||
| v3 | IFN-Receptor complex dimerization | {2.0}IFNRJ > IFNRJ2 cytoplasm * (kf * IFNRJ * IFNRJ - kb * IFNRJ2) | |||
| v30 | STAT1c binding | IFNRJ2_star_SOCS1 + STAT1c > IFNRJ2_star_SOCS1_STAT1c cytoplasm * (kf * STAT1c * IFNRJ2_star_SOCS1 - kb * IFNRJ2_star_SOCS1_STAT1c) | |||
| v31 | SHP2 binding | IFNRJ2_star_SOCS1_STAT1c + SHP2 > IFNRJ2_star_SHP2_SOCS1_STAT1c cytoplasm * (kf * SHP2 * IFNRJ2_star_SOCS1_STAT1c - kb * IFNRJ2_star_SHP2_SOCS1_STAT1c) | |||
| v32 | IFNRJ2 dephosphorylation | IFNRJ2_star_SHP2_SOCS1_STAT1c > IFNRJ2 + SOCS1 + STAT1c + SHP2 nucleus * kf * IFNRJ2_star_SHP2_SOCS1_STAT1c | |||
| v33 | SOCS1 unbinding | IFNRJ2_star_SHP2_SOCS1_STAT1c > IFNRJ2_star_SHP2_STAT1c cytoplasm * kf * IFNRJ2_star_SHP2_SOCS1_STAT1c | |||
| v34 | SHP2 binding | IFNRJ2_star_SOCS1 + SHP2 > IFNRJ2_star_SHP2_SOCS1 cytoplasm * (kf * SHP2 * IFNRJ2_star_SOCS1 - kb * IFNRJ2_star_SHP2_SOCS1) | |||
| v35 | STAT1c binding | IFNRJ2_star_SHP2_SOCS1 + STAT1c > IFNRJ2_star_SHP2_SOCS1_STAT1c cytoplasm * (kf * STAT1c * IFNRJ2_star_SHP2_SOCS1 - kb * IFNRJ2_star_SHP2_SOCS1_STAT1c) | |||
| v36 | SHP2 binding | IFNRJ2_star_STAT1c + SHP2 > IFNRJ2_star_SHP2_STAT1c cytoplasm * (kf * SHP2 * IFNRJ2_star_STAT1c - kb * IFNRJ2_star_SHP2_STAT1c) | |||
| v37 | — | IFNRJ2_star_SHP2_STAT1c > STAT1c + SHP2 + IFNRJ2 cytoplasm * kf * IFNRJ2_star_SHP2_STAT1c | |||
| v38 | SOCS1 unbinding | IFNRJ2_star_SOCS1_STAT1c > IFNRJ2_star_STAT1c cytoplasm * kf * IFNRJ2_star_SOCS1_STAT1c | |||
| v39 | SOCS1 unbinding | IFNRJ2_star_SHP2_SOCS1 > IFNRJ2_star_SHP2 cytoplasm * kf * IFNRJ2_star_SHP2_SOCS1 | |||
| v4 | INF-Receptor complex activation | IFNRJ2 > IFNRJ2_star cytoplasm * kf * IFNRJ2 | |||
| v40 | IFNRJ2 dephosphorylation | IFNRJ2_star_SHP2_SOCS1 > SHP2 + IFNRJ2 + SOCS1 cytoplasm * kf * IFNRJ2_star_SHP2_SOCS1 | |||
| v41 | SOCS1 unbinding | IFNRJ2_star_SOCS1 > IFNRJ2_star cytoplasm * kf * IFNRJ2_star_SOCS1 | |||
| v42 | SOCS1 binding | IFNRJ2_star_STAT1c + SOCS1 > IFNRJ2_star_SOCS1_STAT1c cytoplasm * (kf * SOCS1 * IFNRJ2_star_STAT1c - kb * IFNRJ2_star_SOCS1_STAT1c) | |||
| v43 | SOCS1 binding | IFNRJ2_star_SHP2 + SOCS1 > IFNRJ2_star_SHP2_SOCS1 cytoplasm * (kf * SOCS1 * IFNRJ2_star_SHP2 - kb * IFNRJ2_star_SHP2_SOCS1) | |||
| v44 | SOCS1 binding | IFNRJ2_star_SHP2_STAT1c + SOCS1 > IFNRJ2_star_SHP2_SOCS1_STAT1c cytoplasm * (kf * SOCS1 * IFNRJ2_star_SHP2_STAT1c - kb * IFNRJ2_star_SHP2_SOCS1_STAT1c) | |||
| v45 | Interferon-receptor binding | R + IFN > IFNR cytoplasm * (kf * IFN * R - kb * IFNR) | |||
| v46 | IFNR-JAK binding | JAK + IFNR > IFNRJ cytoplasm * (kf * IFNR * JAK - kb * IFNRJ) | |||
| v5 | Activated INFRJ2-STAT1c binding | IFNRJ2_star + STAT1c > IFNRJ2_star_STAT1c cytoplasm * (kf * STAT1c * IFNRJ2_star - kb * IFNRJ2_star_STAT1c) | |||
| v6 | STAT1c activation | IFNRJ2_star_STAT1c > STAT1c_star + IFNRJ2_star cytoplasm * kf * IFNRJ2_star_STAT1c | |||
| v7 | Activated IFNRJ2-STAT1c binding | STAT1c_star + IFNRJ2_star > IFNRJ2_star_STAT1c_star cytoplasm * (kf * IFNRJ2_star * STAT1c_star - kb * IFNRJ2_star_STAT1c_star) | |||
| v8 | Activated STAT1c dimerization | {2.0}STAT1c_star > STAT1c_star_STAT1c_star cytoplasm * (kf * STAT1c_star * STAT1c_star - kb * STAT1c_star_STAT1c_star) | |||
| v9 | SHP2 binding | SHP2 + IFNRJ2_star > IFNRJ2_star_SHP2 cytoplasm * (kf * IFNRJ2_star * SHP2 - kb * IFNRJ2_star_SHP2) |
| Id | Value |
|---|
| Id | Value | Reaction | |
|---|---|---|---|
| kf | 0.1 nM_inv_sec_inv | v1 (Receptor-JAK Binding) | |
| kb | 0.05 sec_inv | v1 (Receptor-JAK Binding) | |
| kf | 0.02 nM_inv_sec_inv | v2 (Interferon-Receptor Binding) | |
| kb | 0.02 sec_inv | v2 (Interferon-Receptor Binding) | |
| kf | 0.04 nM_inv_sec_inv | v3 (IFN-Receptor complex dimerization) | |
| kb | 0.2 sec_inv | v3 (IFN-Receptor complex dimerization) | |
| kf | 0.005 sec_inv | v4 (INF-Receptor complex activation) | |
| kf | 0.008 nM_inv_sec_inv | v5 (Activated INFRJ2-STAT1c binding) | |
| kb | 0.8 sec_inv | v5 (Activated INFRJ2-STAT1c binding) | |
| kf | 0.4 sec_inv | v6 (STAT1c activation) | |
| kf | 0.005 nM_inv_sec_inv | v7 (Activated IFNRJ2-STAT1c binding) | |
| kb | 0.5 sec_inv | v7 (Activated IFNRJ2-STAT1c binding) | |
| kf | 0.02 nM_inv_sec_inv | v8 (Activated STAT1c dimerization) | |
| kb | 0.1 sec_inv | v8 (Activated STAT1c dimerization) | |
| kf | 0.001 nM_inv_sec_inv | v9 (SHP2 binding) | |
| kb | 0.2 sec_inv | v9 (SHP2 binding) | |
| kf | 0.003 sec_inv | v10 (IFNJR2 dephosphorylation) | |
| kf | 0.001 nM_inv_sec_inv | v11 (Phosphorylated STAT1c-PPX binding) | |
| kb | 0.2 sec_inv | v11 (Phosphorylated STAT1c-PPX binding) | |
| kf | 0.003 sec_inv | v12 (STAT1c dephosphorylation) | |
| kf | 0.001 nM_inv_sec_inv | v13 (PPX binding) | |
| kb | 0.2 sec_inv | v13 (PPX binding) | |
| kf | 0.003 sec_inv | v14 (STAT1c dimer dephosphorylation) | |
| kf | 2e-07 nM_inv_sec_inv | v15 (STAT1c-phosphorylated STAT1c binding) | |
| kb | 0.2 sec_inv | v15 (STAT1c-phosphorylated STAT1c binding) | |
| kf | 0.005 sec_inv | v16 (STAT1c-nuclear transport) | |
| kf | 0.02 nM_inv_sec_inv | v17 (Phosphorylated STAT1n dimerization) | |
| kb | 0.1 sec_inv | v17 (Phosphorylated STAT1n dimerization) | |
| kf | 0.001 nM_inv_sec_inv | v18 (PPN binding) | |
| kb | 0.2 sec_inv | v18 (PPN binding) | |
| kf | 0.005 sec_inv | v19 (STAT1n dephosphorylation) | |
| kf | 0.001 nM_inv_sec_inv | v20 (PPN binding) | |
| kb | 0.2 sec_inv | v20 (PPN binding) | |
| kf | 0.005 sec_inv | v21 (STAT1n dephosphorylation) | |
| kf | 2e-07 nM_inv_sec_inv | v22 (STAT1n-phosphorylated STAT1n dimerization) | |
| kb | 0.2 sec_inv | v22 (STAT1n-phosphorylated STAT1n dimerization) | |
| kf | 0.05 sec_inv | v23 (STAT1n transport to cytoplasm) | |
| kf | 0.001 sec_inv | v25 (mRNA transport to cytoplasm) | |
| kf | 0.01 sec_inv | v26 (SOCS1 synthesis) | |
| kf | 0.0005 sec_inv | v27 (mRNAc degradation) | |
| kf | 0.0005 sec_inv | v28 (SOCS1 degradation) | |
| kf | 0.02 nM_inv_sec_inv | v29 (phosphorylated IFNRJ2-SOCS1 binding) | |
| kb | 0.1 sec_inv | v29 (phosphorylated IFNRJ2-SOCS1 binding) | |
| kf | 0.008 nM_inv_sec_inv | v30 (STAT1c binding) | |
| kb | 0.8 sec_inv | v30 (STAT1c binding) | |
| kf | 0.001 nM_inv_sec_inv | v31 (SHP2 binding) | |
| kb | 0.2 sec_inv | v31 (SHP2 binding) | |
| kf | 0.003 sec_inv | v32 (IFNRJ2 dephosphorylation) | |
| kf | 0.0005 sec_inv | v33 (SOCS1 unbinding) | |
| kf | 0.001 nM_inv_sec_inv | v34 (SHP2 binding) | |
| kb | 0.2 sec_inv | v34 (SHP2 binding) | |
| kf | 0.008 nM_inv_sec_inv | v35 (STAT1c binding) | |
| kb | 0.8 sec_inv | v35 (STAT1c binding) | |
| kf | 0.001 nM_inv_sec_inv | v36 (SHP2 binding) | |
| kb | 0.2 sec_inv | v36 (SHP2 binding) | |
| kf | 0.003 sec_inv | v37 | |
| kf | 0.0005 sec_inv | v38 (SOCS1 unbinding) | |
| kf | 0.0005 sec_inv | v39 (SOCS1 unbinding) | |
| kf | 0.003 sec_inv | v40 (IFNRJ2 dephosphorylation) | |
| kf | 0.0005 sec_inv | v41 (SOCS1 unbinding) | |
| kf | 0.02 nM_inv_sec_inv | v42 (SOCS1 binding) | |
| kb | 0.1 sec_inv | v42 (SOCS1 binding) | |
| kf | 0.02 nM_inv_sec_inv | v43 (SOCS1 binding) | |
| kb | 0.1 sec_inv | v43 (SOCS1 binding) | |
| kf | 0.02 nM_inv_sec_inv | v44 (SOCS1 binding) | |
| kb | 0.1 sec_inv | v44 (SOCS1 binding) | |
| kf | 0.02 nM_inv_sec_inv | v45 (Interferon-receptor binding) | |
| kb | 0.02 sec_inv | v45 (Interferon-receptor binding) | |
| kf | 0.1 nM_inv_sec_inv | v46 (IFNR-JAK binding) | |
| kb | 0.05 sec_inv | v46 (IFNR-JAK binding) |
| Definition |
|---|
| Definition |
|---|
| Definition |
|---|
| Definition |
|---|
| Trigger | Assignments |
|---|